superoxide dismutase activity enabled by sod3a sod3b (D.rerio)
GO-CAM causal activity model. Organism: Danio rerio.

Activities:
1. superoxide dismutase activity, enabled by sod3a [PMID 33476796]
2. superoxide dismutase activity, enabled by sod3b [PMID 33476796]
3. heparin binding, enabled by sod3b [PMID 33476796]

Gene products: sod3a, sod3b